Melphalan
organism not stated, Comparative Toxicogenomics Database, MeSH D008558

Interactions in context:
- [Melphalan co-treated with TNF] results in increased expression of IL6 protein (PMID 9410682)
- [Melphalan co-treated with TNF] results in increased expression of MB protein (PMID 9410682)

Effects on cell and tissue processes:
- Melphalan results in increased apoptotic process (PMID 9794839)
